Target: GPR132
Organism: Homo sapiens
Identifier: Q9UNW8
Protein name: Probable G protein-coupled receptor 132

Regulation collected from pathway and interaction resources:
1. 5312830 acts on GPR132 [Guide2Pharma; PMID 16236715]

Intercellular roles and location: cell surface, extracellular, plasma membrane, plasma membrane transmembrane, receptor, transmembrane